Data on one enzyme class from the literature (BRENDA)
Reaction: geranyl diphosphate = (4S)-beta-phellandrene + diphosphate

LaFever, R.E.; Croteau, R. Hydride shifts in the biosynthesis of the p-menthane monoterpenes alpha-terpinene, gamma-terpinene, and beta-phellandrene (1993), Arch. Biochem. Biophys., 301, 361-366.
Organisms: Pinus contorta
Reaction and mechanism: geranyl diphosphate = (4S)-beta-phellandrene + diphosphate (a 1,3-hydride shift from C3 to C8 of the cyclohexene nucleus is involved in the formation of phellandrene)
Substrates and products: geranyl diphosphate -> (4S)-beta-phellandrene + diphosphate (a 1,3-hydride shift from C3 to C8 of the cyclohexene nucleus is involved in the formation of phellandrene)
Source tissue: stem

Savage, T.J.; Ichii, H.; Hume, S.D.; Little, D.B.; Croteau, R. Monoterpene synthases from gymnosperms and angiosperms: stereospecificity and inactivation by cysteinyl- and arginyl-directed modifying reagents (1995), Arch. Biochem. Biophys., 320, 257-265.
Organisms: Pinus contorta

Bohlmann, J.; Phillips, M.; Ramachandiran, V.; Katoh, S.; Croteau, R. cDNA cloning, characterization, and functional expression of four new monoterpene synthase members of the Tpsd gene family from grand fir (Abies grandis) (1999), Arch. Biochem. Biophys., 368, 232-243.
Organisms: Abies grandis
Substrates and products: geranyl diphosphate -> (4S)-beta-phellandrene + diphosphate (soluble enzyme preparations from Escherichia coli BL21(DE3)/pSAG8(M), expressing (-)-beta-phellandrene synthase convert geranyl diphosphate to four products. beta-phellandrene (52%) as the major olefin, and lesser amounts of (1S,5S)-beta-pinene (34%), (1S,5S)-apinene (8.5%), and (4S)-limonene (6%) are identified. The stereochemistry of beta-phellandrene is not confirmed directly. Nevertheless, stereochemical considerations based on the established absolute configuration of the coproducts, and the natural occurrence of (4S)-beta-phellandrene in the turpentine, suggests that the biosynthetic product is the mechanistically related (4S)-antipode derived via the (3S)-linalyl diphosphate intermediate. The product of the ag8 gene is therefore designated (4S)-beta-phellandrene synthase)
Cloning: expression in Escherichia coli

Savage, T.J.; Hatch, M.W.; Croteau, R. Monoterpene synthases of Pinus contorta and related conifers. A new class of terpenoid cyclase (1994), J. Biol. Chem., 269, 4012-4020.
Organisms: Pinus contorta
Substrates and products: geranyl diphosphate -> (4S)-beta-phellandrene + diphosphate
Metals and ions: Cs+ (activates); Fe2+ (the enzyme requires either Mn2+ or Fe2+ as divalent metal ion cofactor); K+ (activates); Mn2+ (the enzyme requires either Mn2+ or Fe2+ as divalent metal ion cofactor, maximal activity at 1 mM MnCl2); no activation by Mg2+, Li+ or Na+; NH4+ (activates); Rb+ (activates)
Inhibitors (-): diethyl dicarbonate (lack of substrate protection against inactivation)
KM: 0.0078 mM for geranyl diphosphate (32°C)
Source tissue: xylem (of 2-year-old Pinus contorta)
Subunits: monomer (1 * 67000, SDS-PAGE)
Molecular weight: 67000 Da (gel filtration)
pH optimum: 7.8
pH range: 6.6-8.5 (50% of maximal activity at pH 6.6 and at pH 8.5)
pI: 4.75 (isoelectric focusing)
Storage: 0-4°C, partially purified preparation is very stable
Oxidation stability: the enzyme is extremely sensitive to thiol oxidation. Cyclase activity is completely lost when the partially purified xylem preparation is dialyzed against buffer (pH 7.8) devoid of thiol-protecting reagents (dithiothreitol or 2-mercaptoethanol). Other reducing agents, such as sodium ascorbate (5 mM) or sodium metabisulfite (5 mM), fail to protect the cyclases from inactivation, whereas readdition of 5 mM dithiothreitol to the dialyzed preparations restores 54% of the original activity

Wagschal, K.; Savage, T.J.; Croteau, R. Isotopically sensitive branching as a tool for evaluating multiple product formation by monoterpene cyclases (1991), Tetrahedron, 31, 5933-5944.
Organisms: Pinus contorta
Substrates and products: geranyl diphosphate -> (4S)-beta-phellandrene + diphosphate (some (-)-alpha-phellandrene is also formed. Both phellandrene isomers are generated from a common phellandryl cation by the cyclase)
Source tissue: stem

Demissie, Z.; Sarker, L.; Mahmoud, S. Cloning and functional characterization of beta-phellandrene synthase from Lavandula angustifolia (2011), Planta, 233, 685-696.
Organisms: Lavandula angustifolia
Substrates and products: geranyl diphosphate -> (4S)-beta-phellandrene + diphosphate (enzyme displays a clear preference for geranyl diphosphate over neryl diphosphate; product: in addition, enzyme produces small quantities of limonene); no substrate: farnesyl diphosphate; neryl diphosphate -> beta-phellandrene + diphosphate (enzyme displays a clear preference for geranyl diphosphate over neryl diphosphate; product: in addition, enzyme produces small quantities of limonene)
KM: 0.00655 mM for geranyl diphosphate (pH 6.5, 30°C)
kcat: 0.017 s-1 for geranyl diphosphate (pH 6.5, 30°C)
kcat/KM: 2.83 mM-1 s-1 for geranyl diphosphate (pH 6.5, 30°C)
Localisation: soluble
Source tissue: flower (very poor expression); leaf (strong expression in young leaf)
Subunits: x * 62300, calculated, including transit peptide, x * 62300, recombinant protein including His-Tag, SDS-PAGE
Molecular weight: 62300 Da (x * 62300, calculated, including transit peptide, x * 62300, recombinant protein including His-Tag, SDS-PAGE)
pH optimum: 6.5
Temperature optimum: 30 °C
Cloning: expression in Escherichia coli

Formighieri, C.; Melis, A. Cyanobacterial production of plant essential oils (2018), Planta, 248, 933-946 .
Organisms: Abies grandis, Lavandula angustifolia, Picea sitchensis, Pinus banksiana
Natural substrates and products: geranyl diphosphate -> (4S)-beta-phellandrene + diphosphate [Lavandula angustifolia, Pinus banksiana, Picea sitchensis]; neryl diphosphate -> (4S)-beta-phellandrene + diphosphate [Abies grandis]
Substrates and products: geranyl diphosphate -> beta-myrcene + beta-phellandrene + beta-pinene + alpha-phellandrene + diphosphate [Picea sitchensis]; geranyl diphosphate -> beta-phellandrene + beta-myrcene + beta-pinene + diphosphate [Abies grandis]; geranyl diphosphate -> beta-phellandrene + beta-pinene + beta-myrcene + diphosphate [Lavandula angustifolia, Pinus banksiana]
Cloning: expressed in Synechocystis sp. PCC 6803 [Lavandula angustifolia, Abies grandis, Pinus banksiana, Picea sitchensis]

Enzyme: EC 4.2.3.52: (4S)-beta-phellandrene synthase (geranyl-diphosphate-cyclizing).
Class: Lyases > Carbon-oxygen lyases > Acting on phosphates
Synonyms: (-)-(4S)-beta-phellandrene synthase, (-)-beta-phellandrene synthase, beta-phellandrene synthase, OPHLS, phellandrene synthase
MetaCyc pathways: oleoresin monoterpene volatiles biosynthesis
LaFever 1993, Protein: Douglas var. latifolia Engelman
Bohlmann 1999, Protein: ag8 (Q9M7D1)
Bohlmann 1999, Names used: (-)-(4S)-beta-phellandrene synthase; (-)-beta-phellandrene synthase
Savage 1994, Names used: phellandrene synthase
Demissie 2011, Protein: E9N3U9
Demissie 2011, Names used: beta-phellandrene synthase; OPHLS
Formighieri 2018, Protein: ag8 (Q9M7D1) [Abies grandis]; TPS-Phel-2 (C0PTH8) [Picea sitchensis]; TPS-(-)Bphell1 (R9QMW7) [Pinus banksiana]
Formighieri 2018, Names used: beta-phellandrene synthase [Lavandula angustifolia, Abies grandis, Pinus banksiana, Picea sitchensis]; PHLS [Lavandula angustifolia, Abies grandis, Pinus banksiana, Picea sitchensis]